Caption: . Metabolic pathway for 2-butanone production in Klebsiella pneumoniae.
Paper: Metabolic Engineering of Klebsiella pneumoniae for the Production of 2-Butanone from Glucose. Zhen Chen, et al. PLoS One. 2015;10(10):e0140508. PMC4605612, F1
Pathway figure: Metabolic Engineering of Klebsiella pneumoniae for the Production of 2-Butanone from Glucose
